A human gene variant entry

[Variations]
  translocation t(1;19)(q23;p13); COSF: 1490 2124 2130

[Networks]
  Transcription (cancer) (nt06240)

[Diseases]
  B-cell acute lymphoblastic leukemia (H00001)

The variant described above: E2A-PBX1 fusion
KEGG variant 6929v1, Homo sapiens
Type: 
Gene: TCF3  transcription factor E2-alpha isoform E12

[References]
  Sera Y et al. Identification of cooperative genes for E2A-PBX1 to develop acute lymphoblastic leukemia. Cancer Sci 107:890-8 (2016) PMID:27088431
